EC 1.2.99.6: carboxylate reductase

Reaction catalysed:
- an aldehyde + A + H2O = a carboxylate + AH2 + H(+)
Comments:
- Contains bis(tungstenpterin) cofactor, FAD, and iron-sulfur clusters.
- While the physiological electron acceptor is thought to be ferredoxin, the enzyme from Aromatoleum aromaticum can use benzyl viologen, NAD(+), and molecular hydrogen.
- Unlike some other aldehyde oxidorductases, in the presence of strong reductants this enzyme is able to catalyze the reverse reaction, reducing non-activated acids to aldehydes.
- cf. EC 1.2.7.5.
Class: Oxidoreductases (EC 1.-.-.-) > Acting on the aldehyde or oxo group of donors (EC 1.2.-.-) > With other acceptors (EC 1.2.99.-)
Rhea reactions: an aldehyde + A + H2O = a carboxylate + AH2 + H(+) (RHEA:56856)
Cofactors recorded on its proteins: [4Fe-4S] cluster (3), [2Fe-2S] cluster (2), FAD (2), Mo-molybdopterin cytosine dinucleotide (2), tungstopterin (1)

Swiss-Prot proteins (7 in 3 organisms):
- Aromatoleum aromaticum (strain DSM 19018 / LMG 30748 / EbN1) (Azoarcus sp. (strain EbN1)): aorB (Q5P143)
- Escherichia coli (strain K12): paoA (P77165), paoB (P77324), paoC (P77489)
- Escherichia coli O157:H7: paoA (Q8X6I9), paoB (Q8X6J0), paoC (Q8X6J4)
